GABARAP: innate immunity interactions
Curated in InnateDB. Organism: Homo sapiens.

ATG7 interacts with GABARAP (physical association). anti tag coimmunoprecipitation, fibroblast, kidney, PMID 11096062; affinity chromatography technology, PMID 20562859; affinity chromatography technology, PMID 11096062
Cleavage reaction involving GABARAP and ATG4B (protein cleavage; ATG4B as enzyme, GABARAP as enzyme target). protease assay, epithelial cell, embryonic kidney cell line, PMID 15187094
GABARAP interacts with ARHGAP32 (physical association). pull down, PMID 18451111; coimmunoprecipitation, epithelial cell, cervical cancer cell line, PMID 18451111
GABARAP interacts with NBR1 (physical association). pull down, epithelial cell, embryonic kidney cell line, PMID 19250911; affinity chromatography technology, PMID 20562859; pull down, epithelial cell, embryonic kidney cell line, PMID 23022382; affinity chromatography technology, PMID 19250911; affinity chromatography technology, PMID 24879152
GABARAP interacts with TP53INP2 (physical association). anti tag coimmunoprecipitation, epithelial cell, embryonic kidney cell line, PMID 19056683; two hybrid, PMID 19056683; bioluminescence resonance energy transfer, epithelial cell, cervical cancer cell line, PMID 19056683
GABARAP physically interacts with SQSTM1 (physical interaction). anti tag coimmunoprecipitation, epithelial cell, cervical cancer cell line, PMID 17580304; gst pull down, PMID 17580304
OPRK1 interacts with GABARAP (physical association). two hybrid, PMID 16431922
Phosphorylation of GABARAP by SRPK1 (phosphorylation reaction; SRPK1 as enzyme, GABARAP as enzyme target). protein kinase assay, PMID 23602568
SQSTM1 interacts with GABARAP (physical association). pull down, epithelial cell, embryonic kidney cell line, PMID 19250911; affinity chromatography technology, PMID 20562859; pull down, epithelial cell, embryonic kidney cell line, PMID 23022382; affinity chromatography technology, PMID 19250911; affinity chromatography technology, PMID 24582747; tandem affinity purification, PMID 24089205